Compound: 2-Methyl-3-morpholino-1,1-diphenylpropane-carboxylic acid
KEGG compound C22688
Also called: 3-Methyl-4-(4-morpholinyl)-2,2-diphenylbutanoic acid; Moramide intermediate

## Properties
* Formula: C21H25NO3
* Exact mass: 339.1834
* Mol weight: 339.4281

## Classification
* Narcotics and psychotropics in Japan [br08308.html] > Narcotics by Control Act Article 2 Table 1 (74 substances)

## Cross-references
* CAS: 3626-55-9
